9alpha-hydroxy-3-oxo-23,24-bisnorchol-4-en-22-CoA (cpd24021) in ModelSEED biochemistry

formula C43H62N7O19P3S, charge -4, mass 1109.0; SMILES C[C@H](C(=O)SCCNC(=O)CCNC(=O)[C@H](O)C(C)(C)COP(=O)([O-])OP(=O)([O-])OC[C@H]1O[C@@H](n2cnc3c(N)ncnc32)[C@H](O)[C@@H]1OP(=O)([O-])[O-])[C@H]1CC[C@H]2[C@@H]3CCC4=CC(=O)CC[C@]4(C)[C@@]3(O)CC[C@]12C; InChIKey BTANWBCJTFWTDB-ISEMAQJJSA-J

Synonyms: 9alpha-hydroxy-3-oxochol-4-en-22-oyl-CoA; 9alpha-hydroxy-4-BNC-CoA; 9alpha-hydroxy-androst-4-en-3-one-17-propanoyl-CoA

MetaCyc CPD-13742; ChEBI 85548

Formed in:
- NADH + O2 + H+ + 3-one-23,24-bisnorchol-4-en-22-yl-CoA => H2O + NAD + 9alpha-hydroxy-3-oxo-23,24-bisnorchol-4-en-22-CoA (rxn23141, EC 1.14.13.-)
- O2 + 2 H+ + 3-one-23,24-bisnorchol-4-en-22-yl-CoA + 2 Reduced-ferredoxins <=> H2O + 9alpha-hydroxy-3-oxo-23,24-bisnorchol-4-en-22-CoA + 2 Oxidized-ferredoxins (rxn44200, EC 1.14.15.30)